4-aminobenzoate biosynthesis I

Organisms with evidence: Oryza sativa, Glycine max, Solanum lycopersicum, Arabidopsis thaliana
Source: PlantCyc 17.0

Reactions in order:
1. chorismate + L-glutamine => 4-amino-4-deoxychorismate + L-glutamate (EC 2.6.1.85; PABASYN-RXN)
   enzyme: aminodeoxychorismate synthase [Arabidopsis thaliana], encoded by ADCS (AT2G28880); evidence: PMID 14745019. Note: The protein sequence of the pABA synthase (PabA and PabB subunits) of E. coli was used to isolate the cDNA encoding the aminodeoxychorismate synthase (ADCS) in Arabidopsis thaliana. The enzyme was recombinant expressed in E. coli demonstrating the formation of 4-amino-4-deoxychorismate. Furthermore, the functional complementation of an E. coli double mutant and a yeast pABA synthase deletant confirmed that the cDNA indeed encoded for a functional enzyme. The recombinant protein overexpressed in E. coli showed no ADC lyase activity indicating that the second step towards pABA must be catalyzed by a different enzyme in plants. The monomeric protein is bipartite containing tandem domains homologous to the PabA and PabB subunits of the E. coli enzyme. No feedback inhibition of the enzyme was observed for neither pABA or folate which is in contrast to a closely related enzyme, anthranilate synthase.
   enzyme: aminodeoxychorismate synthase [Solanum lycopersicum], encoded by ADCS; located in chromoplast; evidence: PMID 14745019, 12221287. Note: Genetic approaches were used to isolate the cDNA encoding the aminodeoxychorismate synthase (ADCS) in Solanum lycopersicum. The enzyme was recombinant expressed in Escherichia coli demonstrating the formation of 4-amino-4-deoxychorismate. Furthermore, the functional complementation of an Escherichia coli double mutant and a yeast pABA synthase deletant confirmed that the cDNA indeed encoded for a functional enzyme. The monomeric protein is bipartite containing tandem domains homologous to the PabA and PabB subunits of the Escherichia coli enzyme. No feedback inhibition of the enzyme was observed for neither pABA or folate which is in contrast to a closely related enzyme, anthranilate synthase. The expression patterns of ADCS during the ripening process of fruits suggest that fruits synthesize their own supply of folate precursors, which is in agreement with the expression pattern of other enzymes from the pterin branch in ripening fruits.
2. 4-amino-4-deoxychorismate => H+ + 4-aminobenzoate + pyruvate (EC 4.1.3.38; ADCLY-RXN)
   enzyme: aminodeoxychorismate lyase [Solanum lycopersicum], gene not recorded; evidence: PMID 15500462, 14745019. Note: Screening tomato ESTs using the Arabidopsis aminodeoxychorismate lyase (ADCL) sequence resulted in the isolation of a cDNA encoding the ADCL in Solanum lycopersicum. The functional complementation of an Escherichia coli mutant lacking ADClyase activity confirmed that the cDNA indeed encoded for a functional enzyme. The complemented enzyme was recombinantly expressed in Escherichia coli bearing the ADC synthase gene demonstrating in this coupled assay the formation of p-aminobenzoate (pABA). The enzyme was overexpressed in Escherichia coli and the partially purified recombinant protein was determined as a dimeric protein with a molecular weight of 63 +/- 8 kDa. The protein was not inhibited by physiological concentrations of folates, pABA, or pABA glucose ester. The expression patterns of tomato ADCL during the ripening process of fruits follow the expression pattern of the ADC synthase in ripening fruits indicating that the formation of pABA may be not regulated at the metabolic but rather at the post-transcriptional level.
   enzyme: aminodeoxychorismate lyase [Arabidopsis thaliana], encoded by ADCL (AT5G57850); located in chloroplast; evidence: PMID 15500462, 14745019, 20851095. Note: The protein sequence of aminodeoxychorismate lyase (ADCL) of E. coli (PabC) was used to locate cognate ESTs and isolate the cDNA encoding the ADCL in Arabidopsis thaliana. The functional complementation of an E. coli mutant lacking ADC lyase activity confirmed that the cDNA indeed encoded for a functional enzyme. The complemented enzyme was recombinant expressed in E. coli bearing the ADC synthase gene demonstrating in this coupled assay the formation of p-aminobenzoate (pABA). The dimeric protein was not inhibited by physiological concentrations of folates, pABA, or pABAglucose ester. The plastidal subcellular localization was confirmed by import assays in isolated pea chloroplasts fusing the Arabidopsis ADCL cDNA to the green fluorescent protein (GFP). The function of this protein and the interaction of its two domains has been further characterized in vitro using recombinant proteins expressed in E.coli.

Genes (2): ADCS, ADCL

Identifier: PWY-6543
Pathway class: 4-Aminobenzoate Biosynthesis
Part of: superpathway of tetrahydrofolate biosynthesis
Linked pathways: 4-aminobenzoate -> tetrahydrofolate biosynthesis I; chorismate -> chorismate biosynthesis I
Expected taxonomic range: Fungi; Archaea; Bacteria; Viridiplantae
References: PMID 18757550, 11011151

Summary:
4-Aminobenzoate is an important metabolic intermediate, leading to the biosynthesis of various products such as folates, ubiquinone (in eukaryotes), and various bacterial antibiotics (e.g.. candicidin). 4-Aminobenzoate is produced from chorismate in two steps. In the first step EC 2.6.1.85, aminodeoxychorismate synthase, synthesizes 4-amino-4-deoxychorismate from chorismate and L-glutamine. The enzyme is composed from two subunit, PabA and PabB (in some organisms they are fused together into a bifunctional protein). PabA functions as a glutaminase, but only when in complex with PabB. PabB is an aminodeoxychorismate synthase that utilizes chorismate, and the nacent ammonia derived from glutamine hydrolysis by PabA, as substrates. In the absence of PabA, PabB can utilize added ammonia (at a reduced rate) to aminate chorismate and produce 4-amino-4-deoxychorismate [PMID 1637823, 2251281]. In the second step EC 4.1.3.38, aminodeoxychorismate lyase (PabC), forms the final product. The reaction involves the elimination of pyruvate from 4-amino-4-deoxychorismate with concomitant aromatization of the cyclohexadiene ring. The enzyme is classified as an α,β-lyase of the fold-type IV family, and requires pyridoxal 5'-phosphate for activity [PMID 11011151].
